Protoheme biosynthesis in Pseudomonas fluorescens (strain Pf0-1)

Class: Porphyrin-containing compound metabolism

Sub-pathway: protoheme from protoporphyrin-IX
Step 1 of 1: Ferrochelatase, gene hemH (Pfl01_4730), UniProt Q3K6Y7, EC 4.98.1.1
  heme b + 2 H(+) = protoporphyrin IX + Fe(2+) [RHEA:22584]
  Location: Cytoplasm
  Evidence for the pathway: by sequence model
